D-glucosamine 6-phosphate 4-epimerase
KEGG reaction R12220

[Equation]
D-Glucosamine 6-phosphate <=> D-Galactosamine 6-phosphate

[Compounds]
  D-Glucosamine 6-phosphate (C00352, C6H14NO8P)
  D-Galactosamine 6-phosphate (C06377, C6H14NO8P)

[Substrate-product pairs]
  D-Glucosamine 6-phosphate / D-Galactosamine 6-phosphate (RC00289)

[Pathways]
  Amino sugar and nucleotide sugar metabolism (map00520)
  Metabolic pathways (map01100)
  Biosynthesis of nucleotide sugars (map01250)

[Modules]
  UDP-GalNAc biosynthesis, Fru-6P => UDP-GalNAc (M01002)

[Enzymes]
  D-glucosamine-6-phosphate 4-epimerase (EC 5.1.3.42)

[Orthologs]
  D-glucosamine-6-phosphate 4-epimerase (K28125)
